Protein YciF (yciF, b1258, UniProt P21362)

Organism: Escherichia coli K-12 MG1655
General function: cellular response to DNA damage stimulus

Gene Ontology:
Function: cellular response to DNA damage stimulus